# PdxR regulon

Organism: Lactobacillus sakei subsp. sakei 23K
Source: RegPrecise 3
Regulator type: Transcription factor
Size: 4 genes in 2 operons
Method: comparative genomics reconstruction; positions are relative to the first gene's start codon

Regulated operons:
Operon pdxK2-pdxU2-COG4475
  Site: AATTGGCTG-(10)-AAGCCAATT at -87 (score 9.4)
  pdxK2 (LSA1352): Predicted pyridoxal kinase (EC 2.7.1.35), PF08543-family
  pdxU2 (LSA1353): Substrate-specific component PdxU2 of predicted pyridoxin-related ECF transporter
  COG4475 (LSA1354): Uncharacterized protein conserved in bacteria
Operon pdxR
  Site: AATTGGCTT-(10)-CAGCCAATT at -53 (score 9.4)
  pdxR (LSA1351): Putative transcritional regulator of pyridoxine metabolism, GntR family

Biological process: Pyridoxine biosynthesis
Effector: Pyridoxal-5-phosphate
Regulator family: GntR/MocR
Regulator locus tag: LSA1351
Regulog: PdxR - Lactobacillaceae
